Pathway figure: MUC1-C drives DNA methylation in cancer
Paper: MUC1-C drives DNA methylation in cancer. Hasan Rajabi, et al. Aging (Albany NY). 2016 Dec;8(12):3155-3156. PMC5270658, F1
Automatic matches of the figure's words to Homo sapiens gene names (unchecked): DNMT3B, NFKB2, REL, RELA, NFKB1, RELB

Caption: MUC1-C activates the inflammatory TAK1→IKK→NF-κB p65 pathway. MUC1-C also binds directly to NF-κB p65, increases occupancy of MUC1-C/NF-κB p65 complexes on the ZEB1 promoter, induces ZEB1 expression, and drives EMT by ZEB1-mediated mechanisms. Additionally, MUC1-C increases MUC1-C/NF-κB p65 occupancy on the DNMT1/3b promoters, induces DNMT1/3b expression, and alters global and gene-specific DNA methylation patterns. In this way, MUC1-C→NF-κB p65 signaling plays a role in integrating EMT with epigenetic changes in gene expression and the repression of TSGs.
